Transaminase (gabT2, PA5313); also called paaT

Organism: Pseudomonas aeruginosa PAO1
Location: Cytoplasmic
General function: polyamine catabolic process
Specific function: transaminase activity, pyridoxal phosphate binding, catalytic activity